NAGS (Homo sapiens): relations recorded in HumanCyc
These relations were computed from reaction records, so a cited paper may support only one of the underlying steps.

NAGS catalyses a step that follows the step catalysed by AADAT [PMID 7126172, 12126930, 12459178, 13069505, 15050968, 18056995 and 2 more]; AASS [PMID 235294, 1169916, 6434529, 7126172, 10775527, 12459178 and 1 more]; ABAT [PMID 7126172, 7721088, 7851425, 10407778, 11238307, 12459178 and 2 more]; ABHD14B [PMID 7126172, 31478652]; ACAA1 [PMID 6766863, 7126172, 11330072]; ACAA2 [PMID 7126172, 7649996, 7775433, 7923814, 8898873, 9469587 and 13 more]; ACAT1 [PMID 676035, 3709573, 5725512, 7126172, 8898873, 12459178 and 3 more]; ACAT2 [PMID 7126172, 15733928]; ACLY [PMID 7126172, 22718913]; ACSS1 [PMID 1286669, 2211729, 4326157, 7126172, 8898873, 11150295 and 5 more]; ACSS2 [PMID 1286669, 2211729, 7126172, 10843999, 12459178]; ACSS3 [PMID 7126172, 12459178, 15050968, 16788062, 17762044]; ALDH1B1 [PMID 7126172]; ALDH3A1 [PMID 7126172]; ALDH3B1 [PMID 7126172]; ALDH3B2 [PMID 7126172]; ALDH4A1 [PMID 454616, 2088925, 3944130, 7126172, 8621661, 9700195 and 5 more]; ALDH6A1 [PMID 1527093, 6418146, 7126172, 8898873, 10947204, 12459178 and 1 more]; ASNS [PMID 2564390, 7126172]; BCAT1 [PMID 6933702, 7126172]; BCAT2 [PMID 6933702, 7126172, 9165094, 11170829, 11264579, 12269802 and 2 more]; CAD [PMID 19472, 7126172]; CISD1 [PMID 7126172, 36194135]; CTPS1 [PMID 1296212, 3003500, 4762917, 4797019, 4822504, 5059882 and 5 more]; CTPS2 [PMID 1296212, 3003500, 4762917, 4797019, 4822504, 5059882 and 6 more].
NAGS catalyses a step that follows the step catalysed by FTCD [PMID 7126172, 12815595]; GFPT1 [PMID 7126172, 11842094]; GFPT2 [PMID 7126172]; GGT5 [PMID 7126172, 21447318]; GLS [PMID 3214421, 7126172, 10620514, 10719215, 11015561, 12459178 and 1 more]; GLS2 [PMID 3214421, 7126172, 10620514, 11015561, 12459178, 15050968 and 1 more]; GMPS [PMID 7126172, 8089153]; GOT1 [PMID 3346220, 7113743, 7126172, 7460273]; GOT1L1 [PMID 7126172]; GOT2 [PMID 754189, 1973834, 3346220, 6930651, 7126172, 8898873 and 9 more]; GPT [PMID 1931970, 7126172]; GPT2 [PMID 7126172, 11863375, 12459178, 15050968, 19360321]; HADHB [PMID 1550553, 7126172, 7649996, 7775433, 7923814, 8898873 and 14 more]; HMGCL [PMID 7126172, 8027038, 8440722, 8898873, 11129331, 12459178 and 2 more]; HMGCLL1 [PMID 7126172, 22865860]; KYAT1 [PMID 7126172, 15606768]; KYAT3 [PMID 7126172]; MLYCD [PMID 7126172, 8898873, 10455107, 12123667, 12459178, 12594532 and 1 more]; NADSYN1 [PMID 7126172, 12547821]; OPLAH [PMID 7126172, 21651516]; PFAS [PMID 7126172, 8110788]; PPAT [PMID 7126172, 8106516]; PSAT1 [PMID 7126172, 12633500]; SCP2 [PMID 7126172, 8898873, 10706581, 12459178, 12594532]; SLC1A1 [PMID 7126172, 7914198].
NAGS catalyses a step that follows the step catalysed by SLC1A2 [PMID 7126172, 7521911]; SLC1A3 [PMID 7126172]; SLC1A6 [PMID 7126172]; TAT [PMID 1973834, 6128088, 7126172, 7999802, 12459178].
NAGS catalyses a step that precedes the step catalysed by AACS [PMID 7126172]; ABHD14B [PMID 7126172, 31478652]; ACAA1 [PMID 6766863, 7126172, 11330072]; ACAA2 [PMID 7126172, 7649996, 7775433, 7923814, 8898873, 9469587 and 13 more]; ACAT1 [PMID 676035, 3709573, 5725512, 7126172, 8898873, 12459178 and 3 more]; ACAT2 [PMID 7126172, 15733928]; ACLY [PMID 7126172, 22718913]; ACSBG1 [PMID 7126172]; ACSBG2 [PMID 7126172]; ACSF3 [PMID 7126172, 12459178, 15050968, 15469937, 17762044, 21846720]; ACSL1 [PMID 7126172, 8898873, 9784915, 10479480, 10548543, 10675551 and 3 more]; ACSL3 [PMID 7126172, 8898873, 9784915, 10479480, 10675551, 11707336 and 2 more]; ACSL6 [PMID 7126172, 15655248]; ACSM1 [PMID 3297476, 7126172, 8898873, 10434065, 11470804, 12459178 and 3 more]; ACSM3 [PMID 7126172]; ACSM4 [PMID 3705620, 5862532, 7126172, 10434065, 12459178, 12616642 and 1 more]; ACSM5 [PMID 3705620, 5862532, 7126172, 10434065, 12459178, 12616642 and 1 more]; ACSM6 [PMID 7126172]; ACSS1 [PMID 4326157, 7126172, 8898873, 11150295, 12459178, 12594532 and 3 more]; ACSS2 [PMID 7126172, 10843999]; ACSS3 [PMID 7126172, 12459178, 15050968, 16788062, 17762044]; ALDH1B1 [PMID 7126172]; ALDH3A1 [PMID 7126172]; ALDH3B1 [PMID 7126172]; ALDH3B2 [PMID 7126172].
NAGS catalyses a step that precedes the step catalysed by ALDH6A1 [PMID 1527093, 6418146, 7126172, 8898873, 10947204, 12459178 and 2 more]; BCKDHA [PMID 1429740, 2188967, 2365818, 2914958, 3718468, 7126172 and 9 more]; BCKDHB [PMID 1429740, 2188967, 2365818, 2699399, 2914958, 3718468 and 11 more]; CPT1A [PMID 7126172, 9691089]; CPT1B [PMID 7126172, 9344464]; CPT1C [PMID 7126172]; CPT2 [PMID 1528846, 1988962, 7126172, 7711730, 8898873, 11274214 and 3 more]; DBT [PMID 1429740, 2188967, 2365818, 2914958, 3718468, 7126172 and 9 more]; DHTKD1 [PMID 2188967, 7126172, 9727038, 11752427, 12459178, 15050968 and 2 more]; DLD [PMID 1429740, 1542694, 2188967, 2365818, 2914958, 3174635 and 20 more]; HADHB [PMID 1550553, 7126172, 7639525, 7649996, 7775433, 7923814 and 15 more]; SCP2 [PMID 7126172, 8898873, 10706581, 12459178, 12594532]; SLC27A2 [PMID 7126172, 10198260, 21683154]; SLC27A4 [PMID 7126172, 15653672]; SLC27A5 [PMID 7126172].
NAGS controls consumption of L-glutamate(1-) [PMID 7126172, 12459178, 15050968]; acetyl-CoA(4-) [PMID 7126172, 8898873, 12459178, 12594532, 15050968].
NAGS controls production of N-acetyl-L-glutamate(2-) [PMID 7126172, 12459178]; coenzyme A(4-) [PMID 7126172, 8898873, 12459178, 12594532, 15050968].